Pathway figure: Transcription of the alkS gene
Paper: The Crc global regulator binds to an unpaired A-rich motif at the Pseudomonas putida alkS mRNA coding sequence and inhibits translation initiation. Renata Moreno, et al. Nucleic Acids Res. 2009 Dec;37(22):7678-7690. PMC2794181, F1

Caption: Transcription of the alkS gene. The alkS gene can be transcribed from two promoters, PalkS1 and PalkS2. In the absence of alkanes, alkS is expressed from promoter PalkS1, which is recognized by σS-RNA polymerase. AlkS binds to a site overlapping the PalkS1 −10 region, repressing this promoter but allowing for a low basal expression. When alkanes become available, AlkS activates the expression of promoter PalkS2, located 38 bp downstream from PalkS1. This leads to a self-amplification process that significantly increases alkS mRNA levels. AlkS also activates the expression of other genes of the alkane degradation pathway from promoter PalkB (data not shown). Under conditions generating catabolite repression control (i.e. in the presence of amino acids that are preferred to alkanes), translation of the alkS mRNA is inhibited by the Crc global regulatory protein. The sequence of the alkS mRNA is shown (the start sites corresponding to promoters PalkS1 or PalkS2 are indicated; coordinates are referred to the PalkS2 start site). The Shine–Dalgarno (SD) sequence and the initiation codon AUG are indicated in bold characters.
